Simplified representation of the Hedgehog signaling pathway
The Role of Dermal Fibroblasts in Nevoid Basal Cell Carcinoma Syndrome Patients: An Overview. Barbara Bellei, et al. Int J Mol Sci. 2020 Feb;21(3):720. PMC7037136, F1

A simplified representation of the Hedgehog signaling pathway. SMO is the key signal transducer of the Hh pathway. (A) In the absence of Hedgehog (Shh, Dhh, Ihh) ligands, PTCH1 inhibits SMO signaling. Gli molecules are processed with the help of SuFu molecules into repressor forms, which disable the Hh signaling pathway. The binding of Hh promotes SMO conformational change, leading to activation of the GLI transcription factors (the activators Gli1 and -2 and the repressor Gli3). Activated GLI accumulates in the nucleus and controls the transcription of hedgehog target genes. (B) Mutated PTCH1 does not inhibit SMO and the pathway results activated, as in the presence of ligands.
